Tmc2 (MGI:MGI:2151017)
Organism: Mus musculus
Type: Gene Ontology causal activity model

Annotated activities:
- Tmc2 has mechanosensitive monoatomic ion channel activity [PMID 24981230]
- Tmc2 acts causally upstream of or within regulation of calcium ion transmembrane transport [PMID 24981230]
- Tmc2 acts causally upstream of or within detection of mechanical stimulus involved in sensory perception of sound [PMID 22105175]
- Tmc2 acts causally upstream of or within vestibular reflex [PMID 22105175]
- Tmc2 acts causally upstream of or within calcium ion transmembrane transport [PMID 23871232]
- Tmc2 has voltage-gated calcium channel activity [PMID 23871232]
Other statements:
- Tmc2 (located in stereocilium tip (part of ear hair cell)) [PMID 22105175]